Organism: Homo sapiens
Source: CollecTRI2
Regulator class: candidate transcription cofactor
Content: signed links from curated resources and from text mining of abstracts (ExTRI2); counts in brackets are statements of an increase or a decrease

Activated targets (4):
- ZMIZ1 (zinc finger MIZ-type containing 1): ExTRI2; PMID 36461076
- COL17A1 (collagen type XVII alpha 1 chain): ExTRI2; PMID 37951776
- ITGA6 (integrin subunit alpha 6): ExTRI2; PMID 37951776
- ITGB4 (integrin subunit beta 4): ExTRI2; PMID 37951776

Targets with no sign in the literature, given a positive sign by the database's default rules (3):
- FGB (fibrinogen beta chain): ExTRI2; PMID 36654975
- RIPK3 (receptor interacting serine/threonine kinase 3): ExTRI2; PMID 36947363
- TFRC (transferrin receptor): ExTRI2; PMID 37088822

Regulator: METTL4 (methyltransferase 4, N6-adenosine)
